ATP synthase subunit epsilon, mitochondrial (gene ATP5E, UniProt P05632, BMDBP00760)

Organism: Bos taurus
Type: enzyme
General function: Involved in hydrogen ion transporting ATP synthase acti
Specific function: Mitochondrial membrane ATP synthase (F(1)F(0) ATP synthase or Complex V) produces ATP from ADP in the presence of a proton gradient across the membrane which is generated by electron transport complexes of the respiratory chain. F-type ATPases consist of two structural domains, F(1) - containing the extramembraneous catalytic core, and F(0) - containing the membrane proton channel, linked together by a central stalk and a peripheral stalk. During catalysis, ATP synthesis in the catalytic domain of F(1) is coupled via a rotary mechanism of the central stalk subunits to proton translocation. Part of the complex F(1) domain and of the central stalk which is part of the complex rotary element. Rotation of the central stalk against the surrounding alpha(3)beta(3) subunits leads to hydrolysis of ATP in three separate catalytic sites on the beta subunits.

Associated metabolites:
Hydrogen